RPS23: pathway-derived functional interactions
Reactome functional interaction network. Organism: Homo sapiens.

- RPS23 acts on [activation] BMS1, DCAF13, DDX47, DDX49, DDX52, DHX37, EMG1, FBL, IMP3, IMP4, KRR1, MPHOSPH10, NOC4L, NOL6, NOP14, NOP56, NOP58, PDCD11, PWP2, RCL1, RRP36, RRP7A, RRP9, SNU13, TBL3, UTP11, UTP14A, UTP18, UTP20, UTP25, UTP3, UTP6, WDR3, WDR36, WDR46.
- RPS23 acts on [catalysis, same complex, shared input] EEF1A1, EIF2S1, EIF2S2, EIF2S3.
- RPS23 acts on and is acted on by [catalysis, same complex, same reaction, shared input] RPS11, RPS13, RPS14, RPS15A, RPS16, RPS2, RPS24, RPS27, RPS28, RPS3A, RPS5, RPS6, RPS7, RPS8, RPS9.
- RPS23 acts on and is acted on by [catalysis, same complex, shared input] FAU, RPL10, RPL10A, RPL11, RPL12, RPL13, RPL13A, RPL14, RPL15, RPL17, RPL18, RPL18A, RPL19, RPL21, RPL22, RPL23, RPL23A, RPL24, RPL26, RPL27, RPL27A, RPL28, RPL29, RPL3, RPL30, RPL31, RPL32, RPL34, RPL35, RPL35A, RPL36, RPL36A, RPL37, RPL37A, RPL38, RPL39, RPL4, RPL41, RPL5, RPL6, RPL7, RPL7A, RPL8, RPL9, RPLP0, RPLP1, RPLP2, RPS10, RPS12, RPS15, RPS17, RPS18, RPS19, RPS20, RPS21, RPS25, RPS26, RPS27A, RPS29, RPS3, RPS4X, RPS4Y1, RPSA, UBA52.
- RPS23 is acted on by [activation, same complex, shared input] CSNK1D, CSNK1E.
- RPS23 is acted on by [activation, shared input] EIF5.
- RPS23 is acted on by [activation] BUD23, DNAJC3, GRSF1.
- RPS23 is acted on by [catalysis, same complex, shared input] NOB1, SECISBP2.
- RPS23 is acted on by [catalysis] OGFOD1, SEC11A, SEC11C, SPCS1, SPCS2, SPCS3.
- RPS23 is functionally linked, without direction, to [same complex, shared input] CASC3, DDOST, EEFSEC, EIF1AX, EIF3A, EIF3B, EIF3C, EIF3D, EIF3E, EIF3F, EIF3G, EIF3H, EIF3I, EIF3J, EIF3K, EIF3L, EIF3M, EIF4A1, EIF4A2, EIF4A3, EIF4B, EIF4E, EIF4G1, EIF4H, EIF5B, ETF1, GSPT1, GSPT2, IMPACT, MAGOH, MAGOHB, NCBP1, NCBP2, PABPC1, PPP2CA, PPP2R1A, PPP2R2A, RBM8A, RNPS1, RPN1, RPN2, SEC61B, SEC61G, SMG1, SMG5, SMG6, SMG7, SMG8, SMG9, SRP14, SRP19, SRP54, SRP68, SRP72, SRP9, SRPRA, SRPRB, SSR1, SSR2, SSR3, SSR4, TRAM1, UPF1, UPF2, UPF3A, UPF3B.
- RPS23 is functionally linked, without direction, to [same complex] BYSL, EIF2AK4, GCN1, LTV1, PNO1, RIOK1, RIOK2, RPP14, RPP21, RPP25, RPP30, RPP38, RPP40, TSR1.
- RPS23 is functionally linked, without direction, to [same reaction] FCF1, FTSJ3, HEATR1, NIP7, NOL11, RPS27L, UTP15, UTP4, WDR43, WDR75.
- RPS23 is functionally linked, without direction, to [shared input] DCP1A, EEF2, PNRC2, RIOK3.